# Glesatinib (USAN/INN)
KEGG drug D11136

## Properties
Formula: C31H27F2N5O3S2
Exact mass: 619.1523
Mol weight: 619.71

## Efficacy
Antineoplastic, Receptor tyrosine kinase inhibitor

## Targets
MET

## Pathways of the targets
MAPK signaling pathway (hsa04010)
Pathways in cancer (hsa05200)

## Interactions
DDI search

## Class
Antineoplastic
DG01918  Tyrosine kinase inhibitor
DG01917  Receptor tyrosine kinase inhibitor

## Classification
Drug groups > Antineoplastic > DG01918  Tyrosine kinase inhibitor > DG01917  Receptor tyrosine kinase inhibitor
Target-based classification of drugs > Protein kinases > Receptor tyrosine kinases (RTK) > MET family > MET

## Comment
Treatment of cancer

## Cross-references
CAS: 936694-12-1
PubChem: 376219060
